L-leucine biosynthesis in Nitrobacter hamburgensis (strain DSM 10229 / NCIMB 13809 / X14)

Class: Amino-acid biosynthesis

Sub-pathway: L-leucine from 3-methyl-2-oxobutanoate
Step 1 of 4: 2-isopropylmalate synthase, gene leuA (Nham_2715), UniProt Q1QJV3, EC 2.3.3.13
  3-methyl-2-oxobutanoate + acetyl-CoA + H2O = (2S)-2-isopropylmalate + CoA + H(+) [RHEA:21524]
  Cofactors: Mn(2+)
  Location: Cytoplasm
  Function: Catalyzes the condensation of the acetyl group of acetyl-CoA with 3-methyl-2-oxobutanoate (2-ketoisovalerate) to form 3-carboxy-3-hydroxy-4-methylpentanoate (2-isopropylmalate).
  Evidence for the pathway: by sequence model
Step 2 of 4: 3-isopropylmalate dehydratase large subunit, gene leuC (Nham_3584), UniProt Q1QHI4, EC 4.2.1.33
  (2R,3S)-3-isopropylmalate = (2S)-2-isopropylmalate [RHEA:32287]
  Cofactors: [4Fe-4S] cluster
  Function: Catalyzes the isomerization between 2-isopropylmalate and 3-isopropylmalate, via the formation of 2-isopropylmaleate.
  Evidence for the pathway: by sequence model
Step 2 of 4: 3-isopropylmalate dehydratase small subunit, gene leuD (Nham_3591), UniProt Q1QHH8, EC 4.2.1.33
  (2R,3S)-3-isopropylmalate = (2S)-2-isopropylmalate [RHEA:32287]
  Function: Catalyzes the isomerization between 2-isopropylmalate and 3-isopropylmalate, via the formation of 2-isopropylmaleate.
  Evidence for the pathway: by sequence model
